Reaction: H2O + 3-Methyl-2-hydroxy-6-oxo-6-phenylhexa-2,4-dienoate <-> Benzoate + 3-Methyl-2-hydroxy-2,4-pentadienoate (SABIO-RK)
MetaNetX Reaction: MNXR131245

Burkholderia xenovorans: 2,6-dioxo-6-phenylhexa-3-enoate hydrolase (EC 3.7.1.8), bphD (P47229). Source: The molecular basis for inhibition of BphD, a C-C bond hydrolase involved in polychlorinated biphenyls degradation: large 3-substituents prevent tautomerization (PMID 17932031).
  - H2O + 3-Methyl-2-hydroxy-6-oxo-6-phenylhexa-2,4-dienoate => Benzoate + 3-Methyl-2-hydroxy-2,4-pentadienoate; rate law Michaelis-Menten; pH 7.5, 25 °C; kcat 0.0036 s^-1